Pathway figure: C-Type Lectin-Like Receptors: Head or Tail in Cell Death Immunity
Paper: C-Type Lectin-Like Receptors: Head or Tail in Cell Death Immunity. Marion Drouin, et al. Front Immunol. 2020;11:251. PMC7040094, Figure 1
Possible Homo sapiens genes, matched automatically to the figure's text: SAP130, CLEC12A, CLEC9A, CARD9, MALT1, BCL10, IL1B

Caption: DAMPs recognition by C-type lectin-like receptors and signaling pathways C-type lectin-like receptors (CLRs) of the “Dectin family” recognize not only pathogen-associated molecular patterns (PAMPs), but also various self-derived ligands such as damage-associated molecular patterns (DAMPs). This recognition triggers activation of immune-receptor tyrosine-based activation motif (ITAM), leading to the recruitment and activation of SYK family kinases. Subsequent activation of the Card9–Bcl10–Malt1 complex through SYK induces NF-κB activation and gene transcription of various chemokines and cytokine (CLEC4E alias MINCLE). Alternatively, CLEC4E can also signal through PLCγ2 to induce the calcineurin/NFAT pathway. Alternatively, immune response can be regulated through increase of ROS and IL-1β production (CLEC8A) modifying gene expression and releasing ROS to the extracellular matrix. By contrast, activation of immune-receptor tyrosine-based inhibition motif (ITIM) induces the recruitment and activation of protein tyrosine phosphatases such as SHP-1 and SHP-2 and the dephosphorylation of activation motifs to inhibit cellular activation mediated by other pattern-recognition receptors (PRRs) (CLEC12A). CLEC9A, via Hemi-ITAM (HITAM) plays a key role in CD8+ T cell cross-priming. In addition, CLEC9A can activate SHP-1 to exert inhibitory feedback and restrain excessive immune response.
